Pathway: NAD(+) biosynthesis
Organism: Coccidioides immitis (strain RS) (Valley fever fungus)

Class: Cofactor biosynthesis

Sub-pathway: quinolinate from L-kynurenine
Step 2 of 3: Kynureninase, gene BNA5, UniProt Q1DZA6, EC 3.7.1.3
  L-kynurenine + H2O = anthranilate + L-alanine + H(+) [RHEA:16813]
  3-hydroxy-L-kynurenine + H2O = 3-hydroxyanthranilate + L-alanine + H(+) [RHEA:25143]
  Cofactors: pyridoxal 5'-phosphate
  Location: Cytoplasm
  Evidence for the pathway: by sequence model
Step 3 of 3: 3-hydroxyanthranilate 3,4-dioxygenase, gene BNA1, UniProt Q1E5I0, EC 1.13.11.6
  3-hydroxyanthranilate + O2 = (2Z,4Z)-2-amino-3-carboxymuconate 6-semialdehyde [RHEA:17953]
  Cofactors: Fe(2+)
  Location: Cytoplasm
  Evidence for the pathway: by sequence model
